# Metaphloem_sieve_element, seedling

Organism: Zea mays
Source: GreenCells
Tissue: seedling

Published markers (4):
- Zm00001d048493:  -; https://doi.org/10.1016/j.cell.2021.04.014
- Zm00001d027395:  -; https://doi.org/10.1016/j.cell.2021.04.014
- Zm00001d011112:  -; https://doi.org/10.1016/j.cell.2021.04.014
- Zm00001d014191:  -; https://doi.org/10.1016/j.cell.2021.04.014
